myosin-binding protein C, slow-type
KEGG ortholog K12557
Symbol: MYBPC1

[Pathways]
Cytoskeleton in muscle cells (map04820)

[Diseases]
Distal arthrogryposis (H00811)
Lethal congenital contractural syndrome (H00865)
Congenital myopathy (H01810)

[Functional classification]
KEGG Orthology (KO) > Brite Hierarchies > Protein families: signaling and cellular processes > Cytoskeleton proteins
Cytoskeleton proteins > Eukaryotic cytoskeleton proteins > Actin filaments / Microfilaments > Actin-binding proteins > Cross-linking proteins

[Genes in model organisms]
Homo sapiens (human): MYBPC1
Mus musculus (house mouse): Mybpc1
Rattus norvegicus (rat): Mybpc1
Danio rerio (zebrafish): mybpc1

[References]
Weber FE et al. Complete sequence of human fast-type and slow-type muscle myosin-binding-protein C (MyBP-C). Differential expression, conserved domain structure and chromosome assignment. Eur J Biochem 216:661-9 (1993) PMID:8375400
Ackermann MA and Kontrogianni-Konstantopoulos A. Myosin binding protein-C: a regulator of actomyosin interaction in striated muscle. J Biomed Biotechnol 2011:636403 (2011) doi:10.1155/2011/636403
